MNXR178865: TRANS-RXNAVI-26524.ce.brachyexp.CPD-227_CPD-227

Reaction: PMF (MNXM01) [side 1] + alpha-D-lyxopyranose (MNXM1368631) [side 1] = PMF (MNXM01) [side 2] + alpha-D-lyxopyranose (MNXM1368631) [side 2]
Mass and charge balanced. Transport between compartments.
Compounds:
- PMF (MNXM01; mnx:PMF), H, charge 1, SMILES [H+]
- alpha-D-lyxopyranose (MNXM1368631; chebi:28543), C5H10O5, charge 0, SMILES O[C@@H]1[C@H](O)[C@@H](O)OC[C@H]1O

The same reaction in each source database:
- ModelSEED rxn29578 (TRANS-RXNAVI-26524.ce.brachyexp.CPD-227_CPD-227): H+ [outside] + alpha-D-Lyxose [outside] = H+ [inside] + alpha-D-Lyxose [inside]
- ModelSEED rxn29654 (TRANS-RXNAVI-26524.ce.brachyexp.LYXOSE_LYXOSE): H+ [outside] + D-Lyxose [outside] = H+ [inside] + D-Lyxose [inside]
